A drug group

[Class]
* Musculo-skeletal system agent
* DG02029  Muscle relaxant
* DG01696  Peripherally-acting muscle relaxant
* DG03117  Nondepolarizing neuromuscular blocking agent
* DG01740  Curare alkaloid

Name of this drug group: Tubocurarine
KEGG drug group DG00767

[Members]
* C07547  Tubocurarine
* D02207  Tubocurarine chloride (USP); Tubocurarine chloride hydrate (JAN)
* D08655  Tubocurarine chloride (INN)

[Comment]
* ATC code: M03AA02
